Pathway figure: Cross talk of GR with the STAT signaling pathway
Paper: The Interactome of the Glucocorticoid Receptor and Its Influence on the Actions of Glucocorticoids in Combatting Inflammatory and Infectious Diseases. Ioanna Petta, et al. Microbiol Mol Biol Rev. 2016 Jun;80(2):495-522. PMC4867367, F5
Text mining of the figure suggests these Homo sapiens genes: SRC, STAT3, TLR2

Caption: Cross talk of GR with the STAT signaling pathway. Binding of GR to DNA-bound STAT3 suppresses the transcriptional activity of STAT3. However, STAT3 acts as a coactivator for DNA-bound GR, enabling the recruitment of additional coactivators. Simultaneous binding of GR and STAT3 on composite elements leads to synergism. The synergism between STAT5 and GR enhances the expression of TLR2. STAT5 binding to DNA-bound GR may lead to either transcriptional repression or activation of GR target genes. GR enhances the transcriptional activity of STAT5 on the β-casein promoter.
